MNXR136851: enoyl-coa hydratase (c14:0)

Reaction: (3S)-hydroxytetradecanoyl-CoA (MNXM1104726) = (2E)-Tetradecenoyl-[acp] (MNXM728724) + H2O (WATER)
Not balanced or not checked.
Compounds:
- (3S)-hydroxytetradecanoyl-CoA (MNXM1104726; chebi:62614), C35H58N7O18P3S, charge -4, SMILES CCCCCCCCCCC[C@H](O)CC(=O)SCCNC(=O)CCNC(=O)[C@H](O)C(C)(C)COP(=O)([O-])OP(=O)([O-])OC[C@H]1O[C@@H](N2C=NC3=C2N=CN=C3N)[C@H](O)[C@@H]1OP(=O)([O-])[O-]
- (2E)-Tetradecenoyl-[acp] (MNXM728724; seedM:cpd11467)
- H2O (WATER; mnx:WATER), H2O, charge 0, SMILES [H]O[H]

The same reaction in each source database:
- ModelSEED rxn12265 (enoyl-coa hydratase (c14:0); C14:0-2ENOYLCOA-HYDRATASE-RXN): H2O + (2E)-Tetradecenoyl-[acp] = (S)-3-Hydroxytetradecanoyl-CoA
